Organism: Homo sapiens

Components:
PCGF2 (Polycomb group RING finger protein 2, UniProt P35227)
RYBP (RING1 and YY1-binding protein, UniProt Q8N488)
RNF2 (E3 ubiquitin-protein ligase RING2, UniProt Q99496)

EC: 2.3.2.27
Evidence: biological system reconstruction evidence based on inference from background scientific knowledge used in manual assertion (ECO:0005547)
References: PMID 33202645, PMID 22325352

Complex: Non-canonical polycomb repressive complex 1.2, RNF2-RYBP variant
Complex Portal accession: CPX-2276
Also called: ncPRC1.2 complex; Non-canonical PRC1 complex

E3 ubiquitin-protein ligase that acts as a transcriptional repressor by mediating the monoubiquitination of Lys-119 of histone H2A, compacting chromatin, stalling RNA polymerase II and transcriptionally silencing genes critical for development.

Properties: The RNF2 and PCGF component associate through extensive contacts between partially hydrophilic surfaces of their RING fingers, forming a heterodimeric RING ubiquitin ligase.

Gene Ontology: chromatin (GO:0000785); heterochromatin formation (GO:0031507); PRC1 complex (GO:0035102); negative regulation of DNA-templated transcription (GO:0045892); histone ubiquitin ligase activity (H2A-K119 specific) (GO:0140862)